Pathway figure: Warburg effect in colorectal cancer: the emerging roles in tumor microenvironment and therapeutic implications
Paper: Warburg effect in colorectal cancer: the emerging roles in tumor microenvironment and therapeutic implications. Xinyang Zhong, et al. J Hematol Oncol. 2022;15:160. PMC9628128, F1
Possible Homo sapiens genes, matched automatically to the figure's text: PFKFB3, F2, PKM, EGFR, EGF, PTEN, MYC, KRAS, HK2, CTNNB1, APC
Possible Mus musculus genes, matched automatically to the figure's text: Hk, Pfkfb3, F2, Pkm, Egfr, Egf, Pten, Myc, Kras, Hk2, Hif1a, Ctnnb1, Apc

Caption: A Aerobic glycolysis in cancer. The transportation of extracellular glucose to the cytoplasm is achieved by glucose transporters (GLUTs). Hexokinase (HK) catalyzes the conversion of glucose to glucose-6-phosphate (G6P) and the conversion of Glucose-6-phosphate to fructose-6-phosphate (F6P) is a reversible reaction. The F6P can be catalyzed into fructose-1,6-biphosphate (F1,6BP) by phosphofructokinase1 (PFK-1). F1,6BP is converted into phosphoenolpyruvate (PEP) through a series of reversible reactions. Pyruvate kinase (PK) was responsible for catalyzing PEP into pyruvate and pyruvate can reversibly transformed to lactate by lactate dehydrogenase (LDH). Finally, lactate is transported out of cells which relies on the monocarboxylate transporter/MCT family. Carbonic anhydrases IX (CAIX) can export redundant protons and lactate and maintain the acid–base balance. In addition, the intermediates in glycolysis can enter other metabolic processes including hexosamine pathway, pentose phosphate pathway, lipid metabolism, TCA cycle, amino acid metabolism and one-carbon metabolism to synthesize biomacromolecules and meet the urgent growth needs of tumors. Arrows indicate positive modulations or transitions, while blunt ends indicate negative modulations. B The genetic phenotype in CRC regulates glycolysis. Mutations in APC lead to β-catenin/TCF transcriptional activation which induces increased transcription of β-catenin target genes to increase glycolysis. Inactivating mutations or deletion in the TP53 gene inhibits HIF1A, MYC, GLUTs, HK2, F2,6BP and MCT1 to reduce glycolysis. p53-induced upregulation of parkin can accelerate the degradation of HIF1. Activating mutations in RAS and the overexpression of EGFR trigger the activation of downstream pathways including PI3K/AKT/mTORC1 axis to promote glycolysis by enhancing glucose uptake, phosphorylating glycolytic enzymes and transcriptionally regulating glucose transporters and glycolytic enzymes expression via transcription factors such as HIF1A and MYC. Arrows indicate positive modulations or transitions, while blunt ends indicate negative modulations
